A tailoring enzyme of natural product biosynthesis.

Organism: Streptomyces diastatochromogenes
Cluster: polyketomycin (MIBiG BGC0001061)
Entry retired

Reaction 1: other
  Cc1cccc(O)c1C(=O)O => Cc1cccc(O)c1C(=O)SCCNC(=O)CCNC(=O)[C@H](O)C(C)(C)COP(=O)(O)OP(=O)(O)OC[C@H]1O[C@@H](n2cnc3c(N)ncnc32)[C@H](O)[C@@H]1OP(=O)(O)O [intermediate]
  reaction SMARTS: [#6:8]-[c:2]1[c:3][c:4][c:5][c:6](-[#8:9])[c:1]1-[#6:7](-[#8:61])=[O:10]>>[#6:8]-[c:2]1[c:3][c:4][c:5][c:6](-[#8:9])[c:1]1-[#6:7](=[O:10])-[#16]-[#6]-[#6]-[#7]-[#6](=[O])-[#6]-[#6]-[#7]-[#6](=[O])-[#6@H](-[#8])[C]([#6])([#6])[#6]-[#8][P]([#8])(=[O])[#8][P]([#8])(=[O])[#8]-[#6]-[#6@H]-1-[#8]-[#6@H](-[#6@H](-[#8])-[#6@@H]-1-[#8][P]([#8])([#8])=[O])-[n]1[c][n][c]2[c](-[#7])[n][c][n][c]12 |r|
  evidence: In vitro assay; doi:10.1021/acs.biochem.7b01219

References: doi:10.1002/cbic.200800823

The enzyme is PokM3, CoA ligase (MITE MITE0000079; uniprot C0JWB0, genpept ACN64830.1).